OptFlux repository model iJW145: Nicotinate and nicotinamide metabolism
Organism: Mycoplasmoides pneumoniae M129
4 reactions and 4 genes.
The model file names no subsystems; reactions are grouped by the subsystem or pathway that their identifiers have in BiGG, VMH, KEGG or MetaCyc, so a group may be only a fragment of its pathway.

1. ATP:nicotinamide-nucleotide adenylyltransferase
   ATP + H+ + Nicotinate D-ribonucleotide ⇌ Pyrophosphate + Deamino-NAD+  (cytosol)
   Genes: MPN336
   KEGG R03005

2. Deamino-NAD+:ammonia ligase (AMP-forming)
   ATP + Deamino-NAD+ + NH3 → NAD+ + Pyrophosphate + AMP  (cytosol)
   Genes: MPN562
   KEGG R00189

3. Nicotinate D-ribonucleotide:pyrophosphate phosphoribosyltransferase
   Pyrophosphate + Nicotinate D-ribonucleotide ⇌ H+ + Nicotinate + 5-Phospho-alpha-D-ribose 1-diphosphate  (cytosol)
   Genes: MPN047
   KEGG R01724

4. ATP:NAD+ 2'-phosphotransferase
   NAD+ + ATP → H+ + ADP + NADP+  (cytosol)
   Genes: MPN267
   KEGG R00104

Genes: MPN336, MPN047, MPN562, MPN267